Type: protein
Organism: Homo sapiens

Targets:
1. [this protein] down-regulates the activity of CDC42 as a GTPase-activating protein. PMID 32203420
2. [this protein] down-regulates the activity of RHOA as a GTPase-activating protein. PMID 32203420

Regulator: ARHGAP1
Identifier: Q07960
Protein name: Rho GTPase-activating protein 1